Reactive Oxygen Species (part 5 of 19)
Homo sapiens, Comparative Toxicogenomics Database, MeSH D017382

- BRD4 protein promotes the reaction [[Hydrogen Peroxide results in increased detection of oxidative stress] which results in increased abundance of Reactive Oxygen Species], in Trophoblasts, Cell Line, Transformed (PMID 33094643)
- [[Cadmium Chloride results in increased abundance of Cadmium] which results in increased detection of oxidative stress] which results in increased abundance of Reactive Oxygen Species, in Hep G2 Cells, Intracellular Space (PMID 37300854)
- [[Cadmium Chloride results in increased abundance of Cadmium] which results in increased detection of oxidative stress] which results in increased abundance of Reactive Oxygen Species, in Kidney Tubules, Proximal, Cell Line, Transformed, Mitochondria (PMID 35413622)
- Cadmium promotes the reaction [[2,2',4,4'-tetrabromodiphenyl ether results in increased detection of oxidative stress] which results in increased abundance of Reactive Oxygen Species], in HEK293 Cells, Intracellular Space (PMID 37357614)
- [Cadmium results in increased detection of oxidative stress] which results in increased abundance of Reactive Oxygen Species, in HEK293 Cells, Intracellular Space (PMID 37357614)
- [Cadmium results in increased detection of oxidative stress] which results in increased abundance of Reactive Oxygen Species, in Blood, Cells, Cultured, Intracellular Space (PMID 28595784)
- [[cadmium sulfate results in increased abundance of Cadmium] which results in increased detection of oxidative stress] which results in increased abundance of Reactive Oxygen Species, in Bronchi, Epithelial Cells, Cell Line, Transformed, Intracellular Space (PMID 39725363)
- [cadmium sulfate results in increased detection of oxidative stress] which results in increased abundance of Reactive Oxygen Species, in Kidney Tubules, Cell Line, Transformed (PMID 35794303)
- Calcitriol inhibits the reaction [[bisphenol A results in increased detection of oxidative stress] which results in increased abundance of Reactive Oxygen Species], in Ovary, Granulosa Cells, Cell Line, Tumor, Intracellular Space (PMID 38421590)
- CAMK2G protein inhibits the reaction [cilnidipine inhibits the reaction [[Iohexol results in increased detection of oxidative stress] which results in increased abundance of Reactive Oxygen Species]], in Kidney Tubules, Proximal, Cell Line, Transformed, Intracellular Space (PMID 36207783)
- CAMK2G protein promotes the reaction [[Iohexol results in increased detection of oxidative stress] which results in increased abundance of Reactive Oxygen Species], in Kidney Tubules, Proximal, Cell Line, Transformed, Intracellular Space (PMID 36207783)
- CAT protein inhibits the reaction [[Cadmium results in increased detection of oxidative stress] which results in increased abundance of Reactive Oxygen Species], in Kidney Tubules, Proximal, Cell Line, Transformed, Intracellular Space (PMID 38289529)
- CDIP1 protein inhibits the reaction [MIR214 inhibits the reaction [[1-Methyl-4-phenylpyridinium results in increased detection of oxidative stress] which results in increased abundance of Reactive Oxygen Species]], in Neurons, Cell Line, Tumor (PMID 35481549)
- cilnidipine inhibits the reaction [[Iohexol results in increased detection of oxidative stress] which results in increased abundance of Reactive Oxygen Species], in Kidney Tubules, Proximal, Cell Line, Transformed, Intracellular Space (PMID 36207783)
- [Cisplatin results in increased detection of oxidative stress] which results in increased abundance of Reactive Oxygen Species, in HEK293 Cells, Intracellular Space (PMID 34533242)
- [Clonidine results in increased detection of oxidative stress] which results in increased abundance of Reactive Oxygen Species, in Liver, Cell Line, Spheroids, Cellular (PMID 36941454)
- [[Cytarabine co-treated with [ferric ammonium citrate results in increased abundance of Iron]] results in increased detection of oxidative stress] which results in increased abundance of Reactive Oxygen Species, in B-Lymphocytes, Cell Line, Tumor (PMID 39613235)
- [Cytarabine results in increased detection of oxidative stress] which results in increased abundance of Reactive Oxygen Species, in B-Lymphocytes, Cell Line, Tumor (PMID 39613235)
- DDX1 protein affects the reaction [[sodium arsenite results in increased detection of oxidative stress] which results in increased abundance of Reactive Oxygen Species], in Fibroblasts, Cell Line (PMID 38096740)
- [[DDX1 protein results in increased susceptibility to sodium arsenite] which results in increased detection of oxidative stress] which results in increased abundance of Reactive Oxygen Species, in Fibroblasts, Cell Line (PMID 38096740)
- [[DDX1 protein results in increased susceptibility to sodium arsenite] which results in increased detection of oxidative stress] which results in increased abundance of Reactive Oxygen Species, in Fibroblasts, Cell Line, Mitochondria (PMID 38096740)
- Deferoxamine inhibits the reaction [[Paraquat results in increased detection of oxidative stress] which results in increased abundance of Reactive Oxygen Species], in A549 Cells (PMID 37507096)
- [deoxynivalenol results in increased detection of oxidative stress] which results in increased abundance of Reactive Oxygen Species, in Prostate, Epithelial Cells, Cell Line, Transformed (PMID 34677630)
- [Diethylhexyl Phthalate results in increased detection of oxidative stress] which results in increased abundance of Reactive Oxygen Species, in Thyroid Gland, Epithelial Cells, Cell Line, Transformed (PMID 28065941)
- [dihydrotanshinone I results in increased detection of oxidative stress] which results in increased abundance of Reactive Oxygen Species, in Stomach, Cell Line, Tumor (PMID 39427814)
- diphenyleneiodonium inhibits the reaction [[6-iodo-5-hydroxy-eicosatrienoic acid, delta-lactone results in increased detection of oxidative stress] which results in increased abundance of Reactive Oxygen Species], in Thyroid Epithelial Cells, Cell Line, Tumor, Intracellular Space (PMID 28993239)
- diphenyleneiodonium inhibits the reaction [[bisphenol A results in increased detection of oxidative stress] which results in increased abundance of Reactive Oxygen Species], in Colon, Cell Line (PMID 36633214)
- [divinyl sulfone results in increased detection of oxidative stress] which results in increased abundance of Reactive Oxygen Species, in Hep G2 Cells, Intracellular Space (PMID 38172301)
- entacapone inhibits the reaction [[[cadmium sulfate results in increased abundance of Cadmium] which results in increased detection of oxidative stress] which results in increased abundance of Reactive Oxygen Species], in Bronchi, Epithelial Cells, Cell Line, Transformed, Intracellular Space (PMID 39725363)
- er-xian decoction inhibits the reaction [[Hydrogen Peroxide results in increased detection of oxidative stress] which results in increased abundance of Reactive Oxygen Species], in Granulosa Cells, Cell Line, Tumor, Intracellular Space (PMID 36567042)
- Estradiol inhibits the reaction [[Hydrogen Peroxide results in increased detection of oxidative stress] which results in increased abundance of Reactive Oxygen Species], in Granulosa Cells, Cell Line, Tumor, Intracellular Space (PMID 36567042)
- [[Fatty Acids, Omega-3 co-treated with Cytarabine] results in increased detection of oxidative stress] which results in increased abundance of Reactive Oxygen Species, in B-Lymphocytes, Cell Line, Tumor (PMID 39613235)
- [[[[Fatty Acids, Omega-3 results in increased abundance of [Eicosapentaenoic Acid co-treated with Docosahexaenoic Acids]] co-treated with [ferric ammonium citrate results in increased abundance of Iron]] co-treated with Cytarabine] results in increased detection of oxidative stress] which results in increased abundance of Reactive Oxygen Species, in B-Lymphocytes, Cell Line, Tumor (PMID 39613235)
- [[[Fatty Acids, Omega-3 results in increased abundance of [Eicosapentaenoic Acid co-treated with Docosahexaenoic Acids]] co-treated with [ferric ammonium citrate results in increased abundance of Iron]] results in increased detection of oxidative stress] which results in increased abundance of Reactive Oxygen Species, in B-Lymphocytes, Cell Line, Tumor (PMID 39613235)
- [[[Fatty Acids, Omega-3 results in increased abundance of [Eicosapentaenoic Acid co-treated with Docosahexaenoic Acids]] which co-treated with Cytarabine] results in increased detection of oxidative stress] which results in increased abundance of Reactive Oxygen Species, in B-Lymphocytes, Cell Line, Tumor (PMID 39613235)
- [Fatty Acids, Omega-3 results in increased detection of oxidative stress] which results in increased abundance of Reactive Oxygen Species, in B-Lymphocytes, Cell Line, Tumor (PMID 39613235)
- [fenpyroximate results in increased detection of oxidative stress] which results in increased abundance of Reactive Oxygen Species, in HCT116 Cells (PMID 36933581)
- [[[ferric ammonium citrate results in increased abundance of Iron] which co-treated with Fatty Acids, Omega-3] results in increased detection of oxidative stress] which results in increased abundance of Reactive Oxygen Species, in B-Lymphocytes, Cell Line, Tumor (PMID 39613235)
- [[ferric ammonium citrate results in increased abundance of Iron] which results in increased detection of oxidative stress] which results in increased abundance of Reactive Oxygen Species, in B-Lymphocytes, Cell Line, Tumor (PMID 39613235)
- ferrostatin-1 inhibits the reaction [[Paraquat results in increased detection of oxidative stress] which results in increased abundance of Reactive Oxygen Species], in A549 Cells (PMID 37507096)
- ferrostatin-1 inhibits the reaction [[Valproic Acid results in increased detection of oxidative stress] which results in increased abundance of Reactive Oxygen Species], in Hep G2 Cells (PMID 39147356)
- Fluorometholone inhibits the reaction [[Glucose results in increased detection of oxidative stress] which results in increased abundance of Reactive Oxygen Species], in Retina, Endothelial Cells, Cells, Cultured, Intracellular Space (PMID 35264022)
- FTO protein inhibits the reaction [[Arsenic results in increased detection of oxidative stress] which results in increased abundance of Reactive Oxygen Species], in Bronchi, Epithelial Cells, Cell Line, Transformed (PMID 38723480)
- [[genipin binds to Lysine] which results in increased detection of oxidative stress] which results in increased abundance of Reactive Oxygen Species, in Hep G2 Cells (PMID 39914502)
- [genipin results in increased detection of oxidative stress] which results in increased abundance of Reactive Oxygen Species, in Hep G2 Cells (PMID 39914502)
- [Glucose results in increased detection of oxidative stress] which results in increased abundance of Reactive Oxygen Species, in Retina, Endothelial Cells, Cells, Cultured, Intracellular Space (PMID 35264022)
- [Glucose results in increased detection of oxidative stress] which results in increased abundance of Reactive Oxygen Species, in Myocytes, Cardiac, Cell Line (PMID 36928891)
- [Glucose results in increased detection of oxidative stress] which results in increased abundance of Reactive Oxygen Species, in Hepatocytes, Cell Line, Intracellular Space (PMID 37586544)
- [Glycyrrhizic Acid results in increased detection of oxidative stress] which results in increased abundance of Reactive Oxygen Species, in Cervix Uteri, Cell Line, Tumor, Intracellular Space (PMID 35844403)
- [Glyphosate results in increased detection of oxidative stress] which results in increased abundance of Reactive Oxygen Species, in Hep G2 Cells (PMID 36028061)
- [Hydrogen Peroxide results in increased detection of oxidative stress] which results in increased abundance of Reactive Oxygen Species, in Stomach, Epithelial Cells, Cell Line (PMID 37121742)
- [Hydrogen Peroxide results in increased detection of oxidative stress] which results in increased abundance of Reactive Oxygen Species, in Granulosa Cells, Cell Line, Tumor, Intracellular Space (PMID 36567042)
- [Hydrogen Peroxide results in increased detection of oxidative stress] which results in increased abundance of Reactive Oxygen Species, in Trophoblasts, Cell Line, Transformed (PMID 33094643)
- [hydroquinone results in increased detection of oxidative stress] which results in increased abundance of Reactive Oxygen Species, in Liver, Cell Line, Spheroids, Cellular (PMID 36941454)
- [hydroquinone results in increased detection of oxidative stress] which results in increased abundance of Reactive Oxygen Species, in Lymphocytes, Cell Line, Transformed, Intracellular Space (PMID 36646296)
- [IL33 protein affects detection of oxidative stress] which results in increased abundance of Reactive Oxygen Species, in Mast Cells, Cell Line, Tumor, Mitochondria (PMID 35670019)
- [Imatinib Mesylate results in increased detection of oxidative stress] which results in increased abundance of Reactive Oxygen Species, in Hep G2 Cells (PMID 35190838)
- [Iohexol results in increased detection of oxidative stress] which results in increased abundance of Reactive Oxygen Species, in Kidney Tubules, Proximal, Cell Line, Transformed, Intracellular Space (PMID 36207783)
- [Isoniazid results in increased detection of oxidative stress] which results in increased abundance of Reactive Oxygen Species, in Hep G2 Cells (PMID 40015660)
- [Isoniazid results in increased detection of oxidative stress] which results in increased abundance of Reactive Oxygen Species, in Hepatocytes, Cell Line, Tumor (PMID 40015660)
- (+)-JQ1 compound inhibits the reaction [[Hydrogen Peroxide results in increased detection of oxidative stress] which results in increased abundance of Reactive Oxygen Species], in Trophoblasts, Cell Line, Transformed (PMID 33094643)
- KEAP1 protein affects the reaction [BRD4 protein affects the reaction [[Hydrogen Peroxide results in increased detection of oxidative stress] which results in increased abundance of Reactive Oxygen Species]], in Trophoblasts, Cell Line, Transformed (PMID 33094643)
- [[lead acetate results in increased abundance of Lead] which results in increased detection of oxidative stress] which results in increased abundance of Reactive Oxygen Species, in Neurons, Cell Line, Tumor (PMID 39547369)
- [lipopolysaccharide, E coli O55-B5 results in increased detection of oxidative stress] which results in increased abundance of Reactive Oxygen Species, in Bronchi, Cell Line, Transformed (PMID 38454815)
- [Lipopolysaccharides results in increased detection of oxidative stress] which results in increased abundance of Reactive Oxygen Species, in Chondrocytes, Cell Line, Transformed (PMID 34791735)
- liproxstatin-1 inhibits the reaction [[Paraquat results in increased detection of oxidative stress] which results in increased abundance of Reactive Oxygen Species], in A549 Cells (PMID 37507096)
- Melatonin inhibits the reaction [[bisphenol A results in increased detection of oxidative stress] which results in increased abundance of Reactive Oxygen Species], in Colon, Cell Line (PMID 36633214)
- [Metformin results in decreased detection of oxidative stress] which results in decreased abundance of Reactive Oxygen Species, in Liver, Cell Line (PMID 37046073)
- Methionine promotes the reaction [[Sorafenib results in increased detection of oxidative stress] which results in increased abundance of Reactive Oxygen Species], in Hep G2 Cells (PMID 38367245)
- [[Microplastics results in increased abundance of Polystyrenes] which results in increased detection of oxidative stress] which results in increased abundance of Reactive Oxygen Species, in Human Umbilical Vein Endothelial Cells (PMID 39087870)
- MIR214 affects the reaction [BACE1-AS affects the reaction [[1-Methyl-4-phenylpyridinium results in increased detection of oxidative stress] which results in increased abundance of Reactive Oxygen Species]], in Neurons, Cell Line, Tumor (PMID 35481549)
- MIR214 inhibits the reaction [[1-Methyl-4-phenylpyridinium results in increased detection of oxidative stress] which results in increased abundance of Reactive Oxygen Species], in Neurons, Cell Line, Tumor (PMID 35481549)
- ML-792 inhibits the reaction [[Arsenic results in increased detection of oxidative stress] which results in increased abundance of Reactive Oxygen Species], in Bronchi, Epithelial Cells, Cell Line, Transformed (PMID 38723480)
- ML-792 promotes the reaction [FTO protein inhibits the reaction [[Arsenic results in increased detection of oxidative stress] which results in increased abundance of Reactive Oxygen Species]], in Bronchi, Epithelial Cells, Cell Line, Transformed (PMID 38723480)
- [mono-(2-ethylhexyl)phthalate results in increased detection of oxidative stress] which results in increased abundance of Reactive Oxygen Species, in HEK293 Cells (PMID 35510228)
- [Nanotubes, Carbon results in increased detection of oxidative stress] which results in increased abundance of Reactive Oxygen Species, in Lung, Cell Line, Tumor, Intracellular Space (PMID 39033796)
- NE-52-qq57 inhibits the reaction [[IL33 protein affects detection of oxidative stress] which results in increased abundance of Reactive Oxygen Species], in Mast Cells, Cell Line, Tumor, Mitochondria (PMID 35670019)
- NFE2L2 protein affects the reaction [[Isoniazid results in increased detection of oxidative stress] which results in increased abundance of Reactive Oxygen Species], in Hep G2 Cells (PMID 40015660)
- NFE2L2 protein inhibits the reaction [[Paraquat results in increased detection of oxidative stress] which results in increased abundance of Reactive Oxygen Species], in A549 Cells (PMID 37507096)
- Nifedipine inhibits the reaction [[Iohexol results in increased detection of oxidative stress] which results in increased abundance of Reactive Oxygen Species], in Kidney Tubules, Proximal, Cell Line, Transformed, Intracellular Space (PMID 36207783)
- NOX4 protein affects the reaction [[6-iodo-5-hydroxy-eicosatrienoic acid, delta-lactone results in increased detection of oxidative stress] which results in increased abundance of Reactive Oxygen Species], in Thyroid Epithelial Cells, Cell Line, Tumor, Intracellular Space (PMID 28993239)
- [Okadaic Acid results in increased detection of oxidative stress] which results in increased abundance of Reactive Oxygen Species, in Retinal Pigment Epithelium, Cell Line (PMID 35577138)
- [ovatodiolide results in increased detection of oxidative stress] which results in increased abundance of Reactive Oxygen Species, in K562 Cells, Intracellular Space (PMID 38000454)
- [ovatodiolide results in increased detection of oxidative stress] which results in increased abundance of Reactive Oxygen Species, in Basophils, Cell Line, Tumor, Intracellular Space (PMID 38000454)
- [Paraquat results in increased detection of oxidative stress] which results in increased abundance of Reactive Oxygen Species, in A549 Cells (PMID 37507096)
- [Particulate Matter results in increased detection of oxidative stress] which results in increased abundance of Reactive Oxygen Species, in Myocytes, Cardiac, Cell Line (PMID 37278136)
- [Particulate Matter results in increased detection of oxidative stress] which results in increased abundance of Reactive Oxygen Species, in HaCaT Cells (PMID 39547318)
- [pazopanib results in increased detection of oxidative stress] which results in increased abundance of Reactive Oxygen Species, in Kidney, Cell Line, Tumor (PMID 38613465)
- PPARGC1A protein inhibits the reaction [[Nanotubes, Carbon results in increased detection of oxidative stress] which results in increased abundance of Reactive Oxygen Species], in Lung, Cell Line, Tumor, Intracellular Space (PMID 39033796)
- PTPN11 protein inhibits the reaction [[dihydrotanshinone I results in increased detection of oxidative stress] which results in increased abundance of Reactive Oxygen Species], in Stomach, Cell Line, Tumor (PMID 39427814)
- Quercetin inhibits the reaction [[Lipopolysaccharides results in increased detection of oxidative stress] which results in increased abundance of Reactive Oxygen Species], in Chondrocytes, Cell Line, Transformed (PMID 34791735)
- Quercetin inhibits the reaction [[mono-(2-ethylhexyl)phthalate results in increased detection of oxidative stress] which results in increased abundance of Reactive Oxygen Species], in HEK293 Cells (PMID 35510228)
- rosamultin inhibits the reaction [[Cisplatin results in increased detection of oxidative stress] which results in increased abundance of Reactive Oxygen Species], in HEK293 Cells, Intracellular Space (PMID 34533242)
- [Rotenone results in increased detection of oxidative stress] which results in increased abundance of Reactive Oxygen Species, in Dermis, Fibroblasts, Cell Line (PMID 37394047)
- rutecarpine inhibits the reaction [[Glucose results in increased detection of oxidative stress] which results in increased abundance of Reactive Oxygen Species], in Myocytes, Cardiac, Cell Line (PMID 36928891)
- SNHG12 inhibits the reaction [[1-Methyl-4-phenylpyridinium results in increased detection of oxidative stress] which results in increased abundance of Reactive Oxygen Species], in Neurons, Cell Line, Tumor (PMID 34783303)
- SOD1 protein affects the reaction [[Cadmium results in increased detection of oxidative stress] which results in increased abundance of Reactive Oxygen Species], in Kidney Tubules, Proximal, Cell Line, Transformed, Intracellular Space (PMID 38289529)
- [sodium arsenite results in increased detection of oxidative stress] which results in increased abundance of Reactive Oxygen Species, in Human Umbilical Vein Endothelial Cells, Cell Line (PMID 38678786)
- [sodium arsenite results in increased detection of oxidative stress] which results in increased abundance of Reactive Oxygen Species, in Fibroblasts, Cell Line (PMID 38096740)
- [sodium arsenite results in increased detection of oxidative stress] which results in increased abundance of Reactive Oxygen Species, in Fibroblasts, Cell Line, Mitochondria (PMID 38096740)
- solanesol inhibits the reaction [[Glucose results in increased detection of oxidative stress] which results in increased abundance of Reactive Oxygen Species], in Hepatocytes, Cell Line, Intracellular Space (PMID 37586544)
- [Sorafenib results in increased detection of oxidative stress] which results in increased abundance of Reactive Oxygen Species, in Hep G2 Cells (PMID 38367245)
- [T0901317 results in decreased detection of oxidative stress] which results in decreased abundance of Reactive Oxygen Species, in Liver, Cell Line (PMID 37046073)
- Taurodeoxycholic Acid inhibits the reaction [[Isoniazid results in increased detection of oxidative stress] which results in increased abundance of Reactive Oxygen Species], in Hep G2 Cells (PMID 40015660)
- tempol inhibits the reaction [[lipopolysaccharide, E coli O55-B5 results in increased detection of oxidative stress] which results in increased abundance of Reactive Oxygen Species], in Bronchi, Cell Line, Transformed (PMID 38454815)
- [Tetracycline results in increased detection of oxidative stress] which results in increased abundance of Reactive Oxygen Species, in Liver, Cell Line (PMID 37046073)
- [[tetramethylpyrazine co-treated with evodiamine] results in increased detection of oxidative stress] which results in increased abundance of Reactive Oxygen Species, in Endometrium, Stromal Cells (PMID 39486648)
- [Tolbutamide results in increased detection of oxidative stress] which results in increased abundance of Reactive Oxygen Species, in Liver, Cell Line, Spheroids, Cellular (PMID 36941454)
- [tributyltin results in increased detection of oxidative stress] which results in increased abundance of Reactive Oxygen Species, in MCF-7 Cells (PMID 38936095)
- [tris(2,3-dibromopropyl)isocyanurate results in increased detection of oxidative stress] which results in increased abundance of Reactive Oxygen Species, in A549 Cells, Intracellular Space (PMID 36972168)
- [Valproic Acid results in increased detection of oxidative stress] which results in increased abundance of Reactive Oxygen Species, in Hep G2 Cells (PMID 39147356)
- [Vehicle Emissions affects detection of oxidative stress] which results in increased abundance of Reactive Oxygen Species, in Lung, Epithelial Cells, Cell Line, Tumor (PMID 34601066)
- [Zoledronic Acid results in increased detection of oxidative stress] which results in increased abundance of Reactive Oxygen Species, in HEK293 Cells (PMID 35587103)
- Aflatoxin B1 promotes the reaction [[CYP1A1 protein results in increased DNA catabolic process, endonucleolytic] which results in increased abundance of Reactive Oxygen Species], in Bronchi, Epithelial Cells, Cell Line, Transformed, Intracellular Space (PMID 38382706)
- [CYP1A1 protein results in increased DNA catabolic process, endonucleolytic] which results in increased abundance of Reactive Oxygen Species, in Bronchi, Epithelial Cells, Cell Line, Transformed, Intracellular Space (PMID 38382706)
- [[[Ethidium results in increased negative regulation of mitochondrial DNA replication] which results in increased negative regulation of oxidative phosphorylation] which results in decreased chemical synthesis of Reactive Oxygen Species] inhibits the reaction [sodium arsenite results in increased DNA catabolic process, endonucleolytic], in U937 Cells (PMID 28703385)
- Reactive Oxygen Species results in increased DNA catabolic process, endonucleolytic, in U937 Cells (PMID 28703385)
- [Tretinoin results in increased granulocyte activation] which results in increased abundance of Reactive Oxygen Species, in Bone Marrow Cells, Cell Line, Tumor (PMID 33167477)
- [sodium arsenite results in increased abundance of Reactive Oxygen Species] which results in decreased histone H3-K36 trimethylation, in HEK293 Cells (PMID 27068294)
- [sodium arsenite results in increased abundance of Reactive Oxygen Species] which results in decreased histone H3-K9 dimethylation, in HEK293 Cells (PMID 27068294)
- [Plant Extracts results in decreased abundance of Reactive Oxygen Species] inhibits the reaction [Aflatoxin B1 results in increased lipid oxidation], in Hep G2 Cells (PMID 20737424)
- [Plant Extracts results in decreased abundance of Reactive Oxygen Species] inhibits the reaction [[Aflatoxin B1 results in increased lipid oxidation] which results in increased abundance of Malondialdehyde], in Hep G2 Cells (PMID 20737424)
- Reactive Oxygen Species results in increased lipid oxidation, in Hep G2 Cells (PMID 26884717)
- [Reactive Oxygen Species results in increased lipid oxidation] which results in increased abundance of Malondialdehyde, in Hep G2 Cells (PMID 26884717)
- [Sulindac results in increased abundance of Reactive Oxygen Species] which results in increased MAPK cascade, in Myeloid Cells, Cell Line, Tumor (PMID 17136320)
- nickel sulfate promotes the reaction [Reactive Oxygen Species results in increased membrane lipid catabolic process], in Human Umbilical Vein Endothelial Cells (PMID 35499276)
- Reactive Oxygen Species results in increased monocyte activation involved in immune response, in THP-1 Cells (PMID 29618713)
- [Arsenic Trioxide results in increased NADPH oxidation] which results in increased chemical synthesis of Reactive Oxygen Species, in Umbilical Veins, Human Umbilical Vein Endothelial Cells, Cells, Cultured (PMID 27750169)
- [Sodium Fluoride results in increased NADPH oxidation] which results in increased chemical synthesis of Reactive Oxygen Species, in Umbilical Veins, Human Umbilical Vein Endothelial Cells, Cells, Cultured (PMID 27750169)
- [[Reactive Oxygen Species results in increased oxidation of dimethylselenide] which affects ncRNA transcription] which results in decreased expression of TNFAIP8L1 mRNA, in Lung, Epithelial Cells, Cell Line (PMID 33656867)
- [[Reactive Oxygen Species results in increased oxidation of dimethylselenide] which affects ncRNA transcription] which results in increased expression of PGPEP1 mRNA, in Lung, Epithelial Cells, Cell Line (PMID 33656867)
- [[Reactive Oxygen Species results in increased oxidation of dimethylselenide] which affects ncRNA transcription] which results in increased expression of SLC16A2 mRNA, in Lung, Epithelial Cells, Cell Line (PMID 33656867)
- [[Reactive Oxygen Species results in increased oxidation of dimethylselenide] which affects ncRNA transcription] which results in increased expression of TNNI1 mRNA, in Lung, Epithelial Cells, Cell Line (PMID 33656867)
- [[Reactive Oxygen Species results in increased oxidation of dimethylselenide] which affects ncRNA transcription] which results in increased expression of TSPAN11 mRNA, in Lung, Epithelial Cells, Cell Line (PMID 33656867)
- [[Reactive Oxygen Species results in increased oxidation of dimethylselenide] which results in decreased ncRNA transcription] which affects the expression of APAF1 mRNA, in Lung, Epithelial Cells, Cell Line (PMID 33656867)
- [[Reactive Oxygen Species results in increased oxidation of dimethylselenide] which results in decreased ncRNA transcription] which affects the expression of LINC00899 mRNA, in Lung, Epithelial Cells, Cell Line (PMID 33656867)
- [[Reactive Oxygen Species results in increased oxidation of dimethylselenide] which results in decreased ncRNA transcription] which results in decreased expression of ARHGEF39 mRNA, in Lung, Epithelial Cells, Cell Line (PMID 33656867)
- [[Reactive Oxygen Species results in increased oxidation of dimethylselenide] which results in decreased ncRNA transcription] which results in decreased expression of BTBD19 mRNA, in Lung, Epithelial Cells, Cell Line (PMID 33656867)
